Candidate Homo sapiens genes, from OCR of the figure and alias matching: NIN, NUP133, NUP85, 108348016

Caption: Proposed model for a common symbiotic signaling pathway between actinorhizal plants and legumes. The common genes identified in A. glutinosa and/or C. glauca were assigned to infection and organogenesis pathways. Black boxes indicate legume genes not yet identified in A. glutinosa or C. glauca. The common pathway between RNS and AM is indicated by the gray box. Adapted from .
Paper: Transcriptomics of Actinorhizal Symbioses Reveals Homologs of the Whole Common Symbiotic Signaling Cascade. Valérie Hocher, et al. Plant Physiol. 2011 Jun;156(2):700-711. PMC3177269, Figure 4
Pathway figure: Proposed model for a common symbiotic signaling pathway between actinorhizal plants and legumes
